# poly(1,4-alpha-D-galacturonide) galacturonohydrolase
KEGG reaction R04320

Equation
Pectate + H2O <=> Pectate + D-Galacturonate

Compounds
* H2O (C00001, H2O)
* D-Galacturonate (C00333, C6H10O7)
* Pectate (C00470, C12H18O13(C6H8O6)n-2)

Substrate-product pairs
* D-Galacturonate / Pectate (RC00049)
* Pectate / Pectate (RC00049)

Enzymes
* galacturonan 1,4-alpha-galacturonidase (EC 3.2.1.67)

Comment
* Same as: R06201

Cross-references
* RHEA: 14120
